Pathway figure: SAMHD1 down-regulates the IFN-I pathway
Paper: SAMHD1 Suppression of Antiviral Immune Responses. Shuliang Chen, et al. Trends Microbiol. ;27(3):254-267. PMC6377309, F1
Text mining of the figure suggests these Homo sapiens genes: RIGI, SAMHD1, CGAS, TBK1, IRF3

Caption: In the IFN-I innate immune pathway, viral RNA released in infected cells is recognized by RIG-I and MDA5 in the cytosol or TLRs in endosome, leading to activation and phosphorylation of both IRF3/7 by TBK1 or IKKε.IRF3/7 forms homo- or hetero-dimers and translocate into the nucleus to induce IFN-I expression. The DNA sensor cGAS in cytoplasm recognizes dsDNA and activates IFN- signaling. IFI16 is expressed in both cytoplasm and nucleus and activates innate immune responses. For retroviruses, SAMHD1 tetramers inhibit viral reverse transcription (RT) by hydrolyzing the intracellular dNTPs, blocking virus replication and preventing subsequent viral DNA-induced innate immune responses. For RNA viruses, SAMHD1 down-regulates RNA sensor-triggered innate immune response by interacting with IRF7 and decreasing IKKε- mediated phosphorylation of IRF7. IRF3 binds to the promoter of SAMHD1 and enhances SAMHD1 mRNA transcription and protein expression. The decreased provirus by SAMHD1 may induce less intensive innate immune response. The circled letter P of IRF3 and IRF7 indicates their phosphorylation. cGAS, cyclic guanosine monophosphate (GMP)-adenosine monophosphate (AMP) synthase; IFI16, gamma-interferon-inducible protein-16; IKKε, inhibitor-κB kinase ε; MDA5, melanoma differentiation-associated protein 5; RIG-I, retinoic acid-inducible gene 1; TBK1, TANK-binding kinase 1; TLRs, Toll-like receptors; vRNA, viral RNA.
